Chorismate biosynthesis in Nitratidesulfovibrio vulgaris (strain DSM 19637 / Miyazaki F) (Desulfovibrio vulgaris)

Class: Metabolic intermediate biosynthesis

Sub-pathway: chorismate from D-erythrose 4-phosphate and phosphoenolpyruvate
Step 7 of 7: Chorismate synthase, gene aroC (DvMF_1408), UniProt B8DRR9, EC 4.2.3.5
  5-O-(1-carboxyvinyl)-3-phosphoshikimate = chorismate + phosphate [RHEA:21020]
  Cofactors: FMNH2
  Function: Catalyzes the anti-1,4-elimination of the C-3 phosphate and the C-6 proR hydrogen from 5-enolpyruvylshikimate-3-phosphate (EPSP) to yield chorismate, which is the branch point compound that serves as the starting substrate for the three terminal pathways of aromatic amino acid biosynthesis. This reaction introduces a second double bond into the aromatic ring system.
  Evidence for the pathway: by sequence model
